Relations of Homo sapiens UBQLN1-AS1 in Comparative Toxicogenomics Database, through Pathway Commons

UBQLN1-AS1 is affected by aristolochic acid A [PMID 33212167].